Automatic matches of the figure's words to Homo sapiens gene names (unchecked): WNT5A, CTHRC1, SFRP1, SFRP5, SFRP2, VANGL1, VANGL2, PTK7, ANKRD6, SMURF2, SMURF1, RHOA

Caption: Black arrows indicate the signalling pathway necessary for establishment of planar cell polarity (PCP). Known biochemical interactions are indicated by blue arrows and genetic interactions are shown by red arrows. Genes that have been implicated in human NTDs are indicated by asterisks. Figure modified from Greene et al, 2009 .
Paper: Neural tube defects – recent advances, unsolved questions and controversies. Andrew J. Copp, et al. Lancet Neurol. ;12(8):799-810. PMC4023229, F2
Pathway figure: Neural tube defects – recent advances, unsolved questions and controversies
